Predicted human protein complexes, hu.MAP 2.0, confidence level 5 of 5 (1 is the highest)

Complex 06031: AKAP17A, PDLIM1, ACTN3
Complex 06033: C15orf61, CERS5, VIPR2, PLIN3, VDAC1, VEZT, TSPO
Complex 06034: CAB39L, STRADB, STRADA, NADK2, CAB39, STK11, MVD
Complex 06036: PRUNE2, ACBD7, FYN, SRC
Complex 06043: TMED10, TMED9, TMED4, TMED7, TMED1, TMED5, LIPG
Complex 06045: WDR76, GAN
Complex 06047: CEP120, SPICE1, ARK2N, HLX
Complex 06049: CFAP410, YME1L1, ODAD2, ODAD4, TEKT4, NEK1
Complex 06053: PLBD1, GMCL1, SYT12, KLK7
Complex 06056: CDKN1A, MAPK15, CDKN1C, CDKN2C, CDKN1B, CCND1, CCNE2, CCND3, CDKN3, CCND2, ZNF2, RBL2, RBL1, CDK2
Complex 06057: HAPLN3, CHAC2
Complex 06059: RAD51AP1, WDR20, USP46, WDR48, VSX2, USP1, DMWD
Complex 06061: TNNC2, NPAS1, HIF1A, TNNI1, MYH3, MYL1, ARNT, MYH6, TPM2
Complex 06073: PPP2R2C, PPP2R2B, SIK1, IER5, SIK2
Complex 06074: GOLGA1, TDP1
Complex 06075: ZCCHC8, RBM11
Complex 06076: ANKRD29, DPPA4, ADD1, ADD2, ADD3, SNX9
Complex 06077: MAGED4;MAGED4B, PJA1, IQCN
Complex 06079: NAMPT, PAM16, GCDH, UMPS
Complex 06081: ATP5F1C, MT-ATP6, ATP5F1D, MT-ATP8, TAS2R41, ATP5F1A, ATP5F1B, ATP5F1E, DNAJC28, ATPAF1, ATP5MG, ATP5PF, MT-CO2, ATP5PD, ATP5ME, ATP5MF, ATP5PO, ATP5PB, HM13, PIGM
Complex 06085: BCAR1, BCAR3, NEDD9, RHEB
Complex 06088: C5orf24, PKNOX2, DNAAF8, STRADA, CHFR, DTX3
Complex 06089: RAB11FIP1, NOLC1, FAM9A, SHQ1, NAF1
Complex 06090: ELAPOR2, BMPR2, ARMH4
Complex 06092: TNFSF8, DCBLD1, ULBP2, CDON
Complex 06093: PPP1R11, PPP2R5D, PPP1R7, SH2D4A, PDIA4, SUOX, XDH
Complex 06095: SERPINB8, SERPINB6, SERPINB9, CLEC4A, PGM3
Complex 06096: CGRRF1, FOXD2
Complex 06097: S100A4, NUSAP1, MLLT11, S100P, S100B
Complex 06110: SERPING1, NAPSA
Complex 06115: ANGEL1, ZNF414, KDM4B, KDM4A, CCL22
Complex 06119: GAL3ST1, ST8SIA4, ST8SIA3, TMED6, CD1E
Complex 06121: SLC35B4, TXNDC15, MARCHF6, OTUD6A, GPR21, ERMP1
Complex 06125: DUSP22, GNA14
Complex 06126: H4C1;H4C2;H4C3;H4C4;H4C5;H4C6;H4C8;H4C9;H4C11;H4C12;H4C13;H4C14;H4C15;H4C16, CHAF1A, ATRX, CHD1, DAXX
Complex 06128: CIMIP4, CARM1
Complex 06135: TCEAL1, STAT3, GPSM2, PYGO2, PTBP3, KDM3A, UHRF1, PHF7, POGK
Complex 06137: S100A10, KPNA1, PRDX2, KPNA5, PRDX3, PRDX1, KPNA6, MTRR, RNMT
Complex 06142: ZNF219, ZNF521, ZNF423, TRIM27, P3H2, ALX3
Complex 06143: ASAH1, AAGAB